Regulated operon: cotD
Organism: Bacillus subtilis 168
Source: DBTBS 4.1

Genes; Synonyms; Direction; Genome position; function, COG ID and conserved groups, where given
cotD; -; 2332784..2333011; x0836-BAC
Operon evidence: experimental
Reference: Genbank L47383
Comments: Genbank L47838 lists experimental evidence for this terminator, but does not specify the evidence further.
Binding factor
Regulation; Location; Absolute position; Binding seq.(cis-element); Experimental evidence
GerE; Pos/Neg; -63:-32; 2333074..2333105; CACACTTTTAAAATAGGTCTTTGCATCAGAAC
Ichikawa H, et al. (1999): FT
GerE; Pos/Neg; -41:-10; 2333052..2333083; GCATCAGAACATGTACCCCTTATTTTTCATAA
Ichikawa H, et al. (1999): FT
SigK; Promoter; -43:+5; 2333038..2333085; TTGCATCAGAACATGTACCCCTTATTTTTCATAACTTAGTATTGTAAT
Zheng LB & Losick R (1990): S1 RG
SpoIIID; Negative; -79:-59; 2333101..2333121; AAAGACAGCTTAATTGCACAC
Halberg R, et al. (1994): FT RO
SpoIIID; Negative; -40:-21; 2333063..2333082; CATCAGAACATGTACCCCTT
Halberg R, et al. (1994): FT RO
SpoIIID; Negative; +54:+79; 2332964..2332989; TGATGGCGCCAATTGTCCATCCTACT
Halberg R, et al. (1994): FT RO
Spo0A; Negative; ND; ND; ND
Molle V, et al. (2003): GS CH
Terminator sequence; Absolute position; Position from stop codon; Free energy [kcal/mol]
Downstream of
ACAAATGGGGCCCACGGGAGCCCCATTTTTTAAAGCAGGT >>>>>>>> <<<<<<<<<
cotD
